Compound: Alizarin
KEGG compound C01474
Also called: Dihydroxyanthraquinone; 1,2-Dihydroxyanthraquinone; Dihydroxy-9,10-anthracenedione

Properties:
Formula: C14H8O4
Exact mass: 240.0423
Mol weight: 240.21

Reactions:
UDP-glucose + Alizarin <=> UDP + 1-Hydroxy-2-(beta-D-glucosyloxy)-9,10-anthraquinone (R03573, EC 2.4.1.103)

Classification:
Lipids > PK  Polyketides > PK13 Aromatic polyketides > PK1304 Anthracenes and phenanthrenes
Phytochemical compounds > Polyketides > Anthraquinones > Anthraquinone type

Cross-references:
CAS: 72-48-0
PubChem: 4647
ChEBI: 16866
KNApSAcK: C00002785
J-GLOBAL: J2.816I
